NEK7 (Homo sapiens): relations recorded in HumanCyc
Pathway Commons derived these pairs by rule from the database's reactions. Any PMIDs belong to those reactions, and may not test the pair.

NEK7 catalyses a step that follows the step catalysed by OGA [PMID 11788610].